S-Substituted-Glutamyl-Cysteine (cpd28139) in ModelSEED biochemistry

formula C8H12N2O5RS, charge -1; SMILES *SC[C@H](NC(=O)CC[C@H]([NH3+])C(=O)[O-])C(=O)[O-]

Synonyms: S-substituted gamma-glutamyl-L-cysteine; a [gamma-Glu-Cys]-S-conjugate; a [gamma-glutamyl-L-cysteine]-S-conjugate; a [gamma-glutamylcysteine]-S-conjugate

MetaCyc S-Substituted-Glutamyl-Cysteine; ChEBI 143789

Formed in:
- H2O + S-Substituted-Glutathione <=> Glycine + S-Substituted-Glutamyl-Cysteine (rxn22976, EC 3.4.17.-, 3.4.17.b)
- H2O + R-S-Glutathione <=> Glycine + S-Substituted-Glutamyl-Cysteine (rxn54874)
Consumed in:
- H2O + S-Substituted-Glutamyl-Cysteine <=> L-Glutamate + S-Substituted-L-Cysteines (rxn22977, EC 3.4.13.-, 3.4.13.M2)